Padimate A (USAN)
KEGG drug D05334
Also called: Padimate (INN)

Properties
  Formula: C14H21NO2
  Exact mass: 235.1572
  Mol weight: 235.32

Efficacy
  Ultraviolet screen

Comment
  This is made with commercial amyl alcohol consisting of approximately 67 percent of n-pentanol and a mixture of 2-methyl and 3-methyl butanols.

Cross-references
  CAS: 14779-78-3
  PubChem: 47207020
  LigandBox: D05334
  NIKKAJI: J8.520K
